Glycerolipid Metabolism in Saccharomyces cerevisiae
Subsystem of Szappanos2011_GeneticInteractionNetwork_YeastMetabolism (BioModels MODEL1107190000), a genome-scale metabolic model of Saccharomyces cerevisiae. It holds 12 reactions and 18 genes.

1. alcohol dehydrogenase glycerol NADP (ALCD19y), EC 1.1.1.2, 1.1.1.21, 1.1.1.372
   D Glyceraldehyde + H + Nicotinamide adenine dinucleotide phosphate reduced => Glycerol + NADP+  (cytosol)
   Genes: GRE3 or YPR1

2. Glycerol dehydrogenase NADP dependent (GLYCDy), EC 1.1.1.6
   Glycerol + NADP+ => Dihydroxyacetone + H + Nicotinamide adenine dinucleotide phosphate reduced  (cytosol)
   Genes: GCY1

3. dihydroxyacetone kinase (DHAK), EC 2.7.1.29
   ATP + Dihydroxyacetone => ADP + Dihydroxyacetone phosphate + H  (cytosol)
   Genes: DAK1 or DAK2

4. glycerol 3 phosphate dehydrogenase NAD (G3PD1ir), EC 1.1.1.8
   Dihydroxyacetone phosphate + H + Nicotinamide adenine dinucleotide reduced => Glycerol 3 phosphate + NAD+  (cytosol)
   Genes: GPD1

5. glycerol 3 phosphatase (G3PT), EC 3.1.3.2, 3.1.3.21
   Glycerol 3 phosphate + H2O => Glycerol + Phosphate  (cytosol)
   Genes: GPP2 or GPP1

6. glycerol kinase (GLYK), EC 2.7.1.30
   ATP + Glycerol => ADP + Glycerol 3 phosphate + H  (cytosol)
   Genes: GUT1

7. Glycerophosphodiester phosphodiesterase Glycerophosphocholine (GPDDA1), EC 3.1.4.46
   sn Glycero 3 phosphocholine + H2O => Choline + Glycerol 3 phosphate + H  (cytosol)
   Genes: GDE1

8. glycerol 3 phosphate dehydrogenase NAD mitochondrial (G3PD1irm), EC 1.1.1.8
   Dihydroxyacetone phosphate + H + Nicotinamide adenine dinucleotide reduced => Glycerol 3 phosphate + NAD+  (mitochondria)
   Genes: GPD2

9. glycerol 3 phosphate dehydrogenase FAD mitochondrial (G3PDm), EC 1.1.99.5
   FAD + Glycerol 3 phosphate => Dihydroxyacetone phosphate + FADH2  (mitochondria)
   Genes: GUT2

10. phosphatidylcholine diacylglycerol acyltransferase (PCDAGAT), EC 2.3.1.43
   1 2 Diacylglycerol yeast specific + Phosphatidylcholine yeast specific => 1 Acyl sn glycerol 3 phosphocholine yeast specific + triglyceride yeast specific  (cytosol)
   Genes: LRO1

11. Triacylglycerol lipase yeast specific (TAGL_SC)
   H2O + 0.01 triglyceride yeast specific => 0.01 1 2 Diacylglycerol yeast specific + 0.02 Decanoate n C100 + 0.06 Dodecanoate n C120 + H + 0.27 Hexadecanoate n C160 + 0.17 Hexadecenoate n C161 + 0.05 octadecanoate n C180 + 0.24 octadecenoate n C181 + 0.09 octadecadienoate n C182 + 0.1 tetradecanoate n C140  (cytosol)
   Genes: TGL2 or TGL3

12. triglycerol synthesis (TRIGS_SC)
   0.01 1 2 Diacylglycerol yeast specific + 0.02 Decanoyl CoA n C100CoA + 0.06 Dodecanoyl CoA n C120CoA + 0.17 Hexadecenoyl CoA n C161CoA + 0.09 Octadecynoyl CoA n C182CoA + 0.24 Octadecenoyl CoA n C181CoA + 0.27 Palmitoyl CoA n C160CoA + 0.05 Stearoyl CoA n C180CoA + 0.1 Tetradecanoyl CoA n C140CoA => CoA + 0.01 triglyceride yeast specific  (cytosol)
   Genes: DGA1 or ARE1 or ARE2